Smith-Lemli-Opitz Syndrome
Smith-Lemli-Opitz Syndrome. Andrea E. DeBarber, et al. Expert Rev Mol Med. ;13:e24-e24. PMC3366105, F1

SLOS patients experience a broad range of biochemical consequences stemming from elevated 7-DHC and deficiency in cholesterol. As cholesterol is a precursor in the synthesis of steroid hormones, bile acids and oxysterols, these compounds may be deficient in SLOS patients. Conversely atypical sterols, oxysterols, steroid hormones and bile acids are formed from 7- and 8-DHC. Atypical bile acids appear to be formed in “acidic pathway” via 27-hydroxylation; formation of 27-hydroxylated 7- and 8-DHC () and conversion to 3β-hydroxycholestandienoic acids () has been demonstrated.*Can isomerize to form 8-DHC.
